Connection between learning and DNA repair is made by p300.p300 is involved in G-protein signaling
Learning tasks as a possible treatment for DNA lesions induced by oxidative stress in hippocampal neurons. Dragoş Cîrneci, et al. Neural Regen Res. 2013 Nov 15;8(32):3063-3070. PMC4146205, Figure 1

The connection between learning and DNA repair is made by p300.p300 is involved in G-protein signaling. Some G proteins stimulate adenylate cyclase that results in elevation of cAMP. cAMP stimulates PKA. CREB interacts with cAMP response element and this modification is protein-kinase A mediated, promoting the interaction of the KID domain of CREB with the KIX domain of p300. p300 is a transcription co-activator with intrinsic histone acetyltransferase activity. It acetylates OGG1 at Lys338 and Lys341 and also 5’ flap endonuclease 1, and in this way p300 plays a central role in the long-patch pathway of base excision repair.AP site: Apurinic/apyrimidinic site; APE1: AP endonuclease 1; AC: adenylate cyclase; PKA: protein-kinase A; cAMP: cyclic adenosine monophosphate; CREB: cAMP response element binding protein; FEN1: 5’ flap endonuclease 1; GPCR: G-protein coupled receptor; OGG1: 8-oxoguanine glycosylase; dRp: deoxyribose phosphate.
